Major di(2-ethylhexyl)phthalate (DEHP) metabolic pathways and metabolites referred to in this study
Species and inter-individual differences in metabolic capacity of di(2-ethylhexyl)phthalate (DEHP) between human and mouse livers. Yuki Ito, et al. Environ Health Prev Med. 2014 Mar;19(2):117-125. PMC3944035, Fig. 2

Major di(2-ethylhexyl)phthalate (DEHP) metabolic pathways and metabolites referred to in this study. White and black arrows Possible pathway DEHP metabolic pathways in mouse and humans, respectively, size of arrow Metabolic capacity of each step. See Abbreviations for terms
